glucosinolate biosynthesis from hexahomomethionine (MetaCyc pathway; reactions matched in BKMS-react)

1. 3'-phosphoadenylyl sulfate + desulfo-8-methylthiooctyl glucosinolate = adenosine-3',5'-bisphosphate + 8-methylthiooctyl glucosinolate
   enzyme: aliphatic desulfoglucosinolate sulfotransferase (EC 2.8.2.38) [Arabidopsis thaliana SOT17, SOT18]
   note: natural substrates
   ids: MetaCyc RXNQT-4333; BRENDA BS407936,BS459148
2. 8-methylthiooctyl-glucosinolate + NADPH + H+ + O2 = 8-methylsulfinyloctyl-glucosinolate + NADP+ + H2O
   enzyme: aliphatic glucosinolate S-oxygenase (EC 1.14.13.237) [Arabidopsis thaliana FMOGS-OX1, FMOGS-OX2, FMOGS-OX3, FMOGS-OX4, FMOGS-OX5]
   note: natural substrates
   ids: MetaCyc RXNQT-4338; BRENDA BS440872
3. (E)-9-(methylsulfanyl)nonanal oxime + dioxygen + reduced [NADPH-hemoprotein reductase] = 1-(methylsulfanyl)-9-aci-nitrononane + oxidized [NADPH-hemoprotein reductase] + H2O
   enzyme: no enzyme assigned
   note: natural substrates, generic, protein
   ids: MetaCyc RXN-11419
4. L-hexahomomethionine + dioxygen + reduced [NADPH-hemoprotein reductase] = (E)-9-(methylsulfanyl)nonanal oxime + CO2 + H2O + oxidized [NADPH-hemoprotein reductase]
   enzyme: homomethionine N-monooxygenase (EC 1.14.14.42) [Arabidopsis thaliana CYP79F1, CYP79F2]
   note: natural substrates, generic, protein
   ids: MetaCyc RXNQT-4313
5. 1-(methylsulfanyl)-9-aci-nitrononane + glutathione = (Z)-1-(glutathion-S-yl)-N-hydroxy-omega-(methylsulfanyl)nonan-1-imine + H2O
   enzyme: no enzyme assigned
   note: natural substrates
   ids: MetaCyc RXN-11427
6. UDP-alpha-D-glucose + (Z)-omega-(methylsulfanyl)nonyl-thiohydroximate = 8-(methylsulfanyl)octyl-desulfoglucosinolate + UDP + H+
   enzyme: N-hydroxythioamide S-beta-glucosyltransferase (EC 2.4.1.195) [Arabidopsis thaliana UGT74B1]
   note: natural substrates
   ids: MetaCyc RXNQT-4328
7. (Z)-1-(glutathion-S-yl)-N-hydroxy-omega-(methylsulfanyl)nonan-1-imine + H2O = (Z)-1-(L-cysteinylglycin-S-yl)-N-hydroxy-omega-(methylsulfanyl)nonan-1-imine + L-glutamate
   enzyme: glucosinolate gamma-glutamyl hydrolase (EC 3.4.19.16) [Arabidopsis thaliana GGP1, GGP2, GGP3]
   note: natural substrates
   ids: MetaCyc RXN-11435
8. (Z)-1-(L-cysteinylglycin-S-yl)-N-hydroxy-omega-(methylsulfanyl)nonan-1-imine + H2O = (Z)-omega-(methylsulfanyl)nonyl-thiohydroximate + L-seryl-glycine
   enzyme:  (EC 4.4.1.M2)
   note: hypothetical reaction involving a C-S lyase. Co-product was not defined.; natural substrates
   ids: MetaCyc RXN-11443
9. (Z)-1-(L-cysteinylglycin-S-yl)-N-hydroxy-omega-(methylsulfanyl)nonan-1-imine + H2O = (Z)-1-(L-cystein-S-yl)-N-hydroxy-omega-(methylsulfanyl)nonan-1-imine + glycine
   enzyme: cysteinylglycine-S-conjugate dipeptidase (EC 3.4.13.23) [Homo sapiens LAP3; Mus musculus Lap3]
   note: natural substrates
   ids: MetaCyc RXN-19587
10. (Z)-1-(L-cystein-S-yl)-N-hydroxy-omega-(methylsulfanyl)nonan-1-imine + H2O = (Z)-omega-(methylsulfanyl)nonyl-thiohydroximate + pyruvate + ammonium
   enzyme: cysteine-S-conjugate beta-lyase (EC 4.4.1.13) [Homo sapiens KYAT1, KYAT3; Mus musculus Kyat1, Kyat3; Saccharomyces cerevisiae S288C IRC7, STR3; Escherichia coli K-12 malY, metC; Arabidopsis thaliana At3g57050; Bacillus subtilis subsp. subtilis str. 168 patB, metC]
   note: natural substrates
   ids: MetaCyc RXNQT-4323
Gene names in square brackets are Swiss-Prot proteins with that EC number.